Relations of Homo sapiens AKAP17A in Comparative Toxicogenomics Database, through Pathway Commons

AKAP17A is affected by 2,2',4,4'-Tetrabromodiphenyl ether [PMID 19095052]; 2-methylcholine [PMID 21179406]; 2-palmitoylglycerol [PMID 37199045]; FR900359 [PMID 37730182]; Zinc deficiency [PMID 18593933]; acrylamide [PMID 32763439]; aristolochic acid A [PMID 33212167]; benzene [PMID 19162166]; benzo[a]pyrene [PMID 22316170, 26238291]; bisphenol A [PMID 25181051, 25912373, 30816183]; caffeine [PMID 35688186]; cobalt dichloride [PMID 19376846]; copper(II) sulfate [PMID 19549813]; cyclosporin A [PMID 27989131]; ozone [PMID 35430440]; phenobarbital [PMID 19159669]; silicon dioxide [PMID 25351596]; sunitinib [PMID 31533062]; thapsigargin [PMID 22378314]; tunicamycin [PMID 22378314]; valproic acid [PMID 29154799].